One subsystem of OptFlux repository model iCyc792, a genome-scale metabolic model of an organism that the file does not name: 1 reaction and 2 genes.
The model file names no subsystems; reactions are grouped by the subsystem or pathway that their identifiers have in BiGG, VMH, KEGG or MetaCyc, so a group may be only a fragment of its pathway.

1. carbamoyl-phosphate synthase, EC 6.3.5.5
   NH3 + 2 ATP + H2CO3 -> H+ + 2 ADP + Phosphate + Carbamoylphosphate  (cytosol)
   Genes: PCC7424_5230 and PCC7424_3196

Subsystem: UREA CYCLE